NnrR regulon
Phenylobacterium zucineum HLK1, RegPrecise 3

Biological process: Denitrification
Effector: Nitric oxide
Regulator family: CRP
Regulator locus tag: PHZ_c0618
Regulog: NnrR - Caulobacterales
Regulator type: Transcription factor
Regulation mode: activator
Size: 5 genes in 5 operons
Method: comparative genomics reconstruction; positions are relative to the first gene's start codon

Regulated operons:
- dnrN. Site: GTTTGTCCGGGCGCAAAG at -64 (score 5.1). Genes: dnrN (PHZ_c1196): regulator of cell morphogenesis and NO signaling.
- COG3794. Site: GATTGTTCTGGCGCAAAG at -99 (score 4.7). Genes: COG3794 (PHZ_c0617): Pseudoazurin precursor.
- nnrR. Site: CGTTGATCTTGCGCAACC at -198 (score 4.5). Genes: nnrR (PHZ_c0618): Nitric oxide responding transcriptional regulator NnrR, Crp family.
- norB. Site: GGTTGCGCAAGATCAACG at -96 (score 4.5). Genes: norB (PHZ_c0619): Nitric-oxide reductase (EC 1.7.99.7), quinol-dependent.
- nirK. Site: GGTTGACCGTGCGCAATG at -85 (score 4.2). Genes: nirK (PHZ_c0614): nitrite reductase, copper-containing protein.
